RHEA:54596: hexadecanoyl-CoA + 2-oxoglutarate + O2 = 2-hydroxyhexadecanoyl-CoA + succinate + CO2

Participants:
- hexadecanoyl-CoA [palmitoyl-CoA(4−)]: CHEBI:57379; formula C37H62N7O17P3S, charge -4; SMILES CCCCCCCCCCCCCCCC(=O)SCCNC(=O)CCNC(=O)[C@H](O)C(C)(C)COP(=O)([O-])OP(=O)([O-])OC[C@H]1O[C@@H](n2cnc3c(N)ncnc32)[C@H](O)[C@@H]1OP(=O)([O-])[O-]
- 2-oxoglutarate [2-oxoglutarate(2−)]: CHEBI:16810; formula C5H4O5, charge -2; SMILES O=C([O-])CCC(=O)C(=O)[O-]
- O2 [dioxygen]: CHEBI:15379; formula O2, charge 0; SMILES O=O
- 2-hydroxyhexadecanoyl-CoA [2-hydroxypalmitoyl-CoA(4−)]: CHEBI:74115; formula C37H62N7O18P3S, charge -4; SMILES CCCCCCCCCCCCCCC(O)C(=O)SCCNC(=O)CCNC(=O)[C@H](O)C(C)(C)COP(=O)([O-])OP(=O)([O-])OC[C@H]1O[C@@H](n2cnc3c(N)ncnc32)[C@H](O)[C@@H]1OP(=O)([O-])[O-]
- succinate [succinate(2−)]: CHEBI:30031; formula C4H4O4, charge -2; SMILES O=C([O-])CCC(=O)[O-]
- CO2 [carbon dioxide]: CHEBI:16526; formula CO2, charge 0; SMILES O=C=O
Reaction SMILES (left to right): CCCCCCCCCCCCCCCC(=O)SCCNC(=O)CCNC(=O)[C@H](O)C(C)(C)COP(=O)([O-])OP(=O)([O-])OC[C@H]1O[C@@H](N2C=NC3=C2N=CN=C3N)[C@H](O)[C@@H]1OP(=O)([O-])[O-].O=C([O-])CCC(=O)C(=O)[O-].O=O>>CCCCCCCCCCCCCCC(O)C(=O)SCCNC(=O)CCNC(=O)[C@H](O)C(C)(C)COP(=O)([O-])OP(=O)([O-])OC[C@H]1O[C@@H](N2C=NC3=C2N=CN=C3N)[C@H](O)[C@@H]1OP(=O)([O-])[O-].O=C([O-])CCC(=O)[O-].O=C=O
Status: approved, chemically balanced.

Enzymes curated in Swiss-Prot (4 proteins, 4 organisms):
- Homo sapiens (Human): PHYH, Phytanoyl-CoA dioxygenase, peroxisomal (O14832; physiological direction left-to-right; experimental; PMID:12031666)
- Bos taurus (Bovine): PHYH, Phytanoyl-CoA dioxygenase, peroxisomal (O18778; physiological direction left-to-right; by similarity)
- Mus musculus (Mouse): Phyh, Phytanoyl-CoA dioxygenase, peroxisomal (O35386; physiological direction left-to-right; by similarity)
- Rattus norvegicus (Rat): Phyh, Phytanoyl-CoA dioxygenase, peroxisomal (P57093; physiological direction left-to-right; by similarity)

Literature: PMID:12031666
